Oxalates
Homo sapiens, Comparative Toxicogenomics Database, MeSH D010070

Oxalates results in increased expression of mRNA:
- MUC5AC, SPDEF (PMID 35072516)

Interactions in context:
- SLC26A9 affects the reaction [Oxalates results in increased expression of MUC5AC mRNA] (PMID 35072516)
- [TP53 gene polymorphism results in increased susceptibility to [Smoke results in increased abundance of Oxalates]] which results in increased expression of MUC5AC mRNA (PMID 35072516)
- Estradiol inhibits the reaction [SLC26A6 protein results in increased transport of Oxalates] (PMID 35500753)
- SLC26A6 protein results in increased transport of Oxalates (PMID 35500753)
- SLC26A9 affects the reaction [Oxalates results in increased expression of SPDEF mRNA] (PMID 35072516)
